Complex: Cav1.1 voltage-gated calcium channel complex, CACNA2D3-CACNB2-CACNG1 variant
Organism: Homo sapiens
Complex Portal accession: CPX-8763
Also called: Cav1.1 L‐type channel complex; Skeletal muscle dihydropyridin receptor complex; Skeletal muscle VGCC complex
Assembly: Heteropentamer

Voltage‐gated calcium channel which reacts to membrane depolarization by opening to allow Ca2+ to move down an electrochemical gradient. The L-type, high voltage-activated Cav1.1 channel is responsible for the excitation-contraction coupling that causes contraction of skeletal muscles in response to changes in membrane potential, relaying an excitatory depolarization in the T-tubular membrane to the calcium release channel in the sarcoplasmic membrane. The action potential-induced conformational changes of the complex activates the type 1 ryanodine receptor ( [RyR1: CPX-3135, RyR3: CPX-3162]), which releases Ca2+ from the sarcoplasmic reticulum, triggering muscle contraction.

Properties: The transmembrane regions of the alpha1 subunits all share the canonical voltage-gated ion channel fold, consisting of four homologous repeats, each containing six transmembrane helices (S1-S6), are interwoven in a domain-swapped manner. The four sets of S5 and S6 segments enclose the central pore domain, which is responsible for the selective Ca2+ permeation. The S1-S4 segments in each repeat constitute the voltage sensing domains that undergo conformational shifts in response to membrane potential changes, transmitting the electric signals to pore gating. Beta subunits bind via their guanylate kinase domain to the alpha1 subunit, increasing folding of the channels and protecting the channels from endoplasmic reticulum (ER)‐associated proteasomal degradation. The alpha2delta subunit produces an additional increase in current density

Gene Ontology: L-type voltage-gated calcium channel complex (GO:1990454); T-tubule (GO:0030315); positive regulation of muscle contraction (GO:0045933); calcium ion transmembrane transport (GO:0070588); voltage-gated calcium channel activity (GO:0005245); calcium ion binding (GO:0005509)

Components:
CACNG1 (Voltage-dependent calcium channel gamma-1 subunit, UniProt Q06432), 1 copy
CACNB2 (Voltage-dependent L-type calcium channel subunit beta-2, UniProt Q08289), 1 copy
CACNA1S (Voltage-dependent L-type calcium channel subunit alpha-1S, UniProt Q13698), 1 copy
CACNA2D3 processed chain (Voltage-dependent calcium channel subunit alpha-2/delta-3, UniProt Q8IZS8-PRO_0000304647), 1 copy
CACNA2D3 processed chain (Voltage-dependent calcium channel subunit alpha-2/delta-3, UniProt Q8IZS8-PRO_0000304648), 1 copy

Disease: Malignant hyperthermia (MH) is a pharmacogenetic disorder of skeletal muscle that presents as a hypermetabolic response to potent volatile anesthetic gases such as halothane, sevoflurane, desflurane and the depolarizing muscle relaxant succinylcholine, and rarely in humans, to stresses such as vigorous exercise and heat. The classic signs of MH include marked hyperthermia, tachycardia, tachypnea, increased carbon dioxide production, increased oxygen consumption, acidosis, muscle rigidity and rhabdomyolysis, all of which are related to a hypermetabolic response. In humans, the syndrome is inherited in autosomal dominant pattern [Orphanet:423].; Hypokalemic periodic paralysis (hypoPP) is characterised by episodes of muscle paralysis lasting from a few to 24-48 hours and associated with a fall in blood potassium levels. Prevalence is estimated at around 1 in 100,000. The paralysis most often affects the four limbs, thus resulting in tetraplegia. Principle triggering factors include meals rich in carbohydrates and rest after exercise. Around 70% of cases are associated with mutations in the muscle calcium channel gene CACNA1S [MONDO:0008223].
Rhea reactions: RHEA:29671
Evidence: biological system reconstruction evidence based on orthology evidence used in manual assertion (ECO:0005544)
References: PMID 26680202, PMID 27273705, PMID 16382099, PMID 15111104